Curated chemical-gene interactions, Comparative Toxicogenomics Database
Organism: organism not stated

Interactions in context:
- the compound binds to and results in increased activity of ADRB2 protein (PMID 15052282)

Compound: Metaproterenol (MeSH D009921)
